Category: Eye lens
Organism: Homo sapiens
Source: UniProt tissue, tissue

Members (3):
1. CRYAA, DNASE2B, GJA8